OptFlux repository model iFap484: potassium/Exchange
Organism: Faecalibacterium prausnitzii
1 reaction.

Boundary reactions, extraorganism, closed by default: potassium_K.